Organism: Homo sapiens
Source: CollecTRI2
Regulator class: DNA-binding transcription factor
Content: signed links from curated resources and from text mining of abstracts (ExTRI2); counts in brackets are statements of an increase or a decrease

Activated targets (17):
- ATG7 (autophagy related 7): ExTRI2; PMID 37461263
- ATG9A (autophagy related 9A): ExTRI2; PMID 37266953
- CRYGS (crystallin gamma S): ExTRI2; PMID 19224648
- DNASE2B (deoxyribonuclease 2 beta): ExTRI2, TRRUST, SIGNOR, NTNU Curated (12 up, 0 down); PMID 23507146, 32061775
- HIF1A (hypoxia inducible factor 1 subunit alpha): ExTRI2, TRRUST, NTNU Curated (3 up, 1 down); PMID 21258402, 25088997
- HMOX1 (heme oxygenase 1): ExTRI2 (2 up, 0 down); PMID 29454088
- IL2 (interleukin 2): ExTRI2; PMID 8335913
- LIMS1 (LIM zinc finger domain containing 1): ExTRI2; PMID 37461263
- MBP (myelin basic protein): ExTRI2 (2 up, 0 down); PMID 7534248, 7657701
- MET (MET proto-oncogene, receptor tyrosine kinase): ExTRI2 (2 up, 0 down); PMID 36229759
- PPARG (peroxisome proliferator activated receptor gamma): ExTRI2; PMID 20404812
- PSG2 (pregnancy specific beta-1-glycoprotein 2): ExTRI2; PMID 29131521
- RAD51 (RAD51 recombinase): TRRUST, NTNU Curated; PMID 22587838
- SKAP2 (src kinase associated phosphoprotein 2): ExTRI2 (2 up, 0 down); PMID 20219016
- SLTM (SAFB like transcription modulator): ExTRI2; PMID 36229759
- TFPI (tissue factor pathway inhibitor): ExTRI2; PMID 37461263
- TNF (tumor necrosis factor): ExTRI2; PMID 2181276

Repressed targets (14):
- ABCC3 (ATP binding cassette subfamily C member 3): ExTRI2, NTNU Curated (0 up, 2 down); PMID 17196161
- ALB (albumin): ExTRI2; PMID 2370857, 2836860
- CDKN1A (cyclin dependent kinase inhibitor 1A): ExTRI2 (3 up, 2 down); PMID 34339841, 25940838, 22355043
- CDKN1B (cyclin dependent kinase inhibitor 1B): ExTRI2 (0 up, 2 down); PMID 22355043
- CRYAB (crystallin alpha B): ExTRI2, NTNU Curated; PMID 23264262, 27586257, 35198740, 15308659, 29164525, 25601714
- HSF1 (heat shock transcription factor 1): ExTRI2; PMID 18755693
- HSF2 (heat shock transcription factor 2): ExTRI2, NTNU Curated (0 up, 2 down); PMID 21792930, 18755693
- HSP90AA1 (heat shock protein 90 alpha family class A member 1): ExTRI2, GEREDB; PMID 8972228
- HSPA4 (heat shock protein family A (Hsp70) member 4): ExTRI2 (0 up, 2 down); PMID 8972228, 25601714, 15308659
- HSPB1 (heat shock protein family B (small) member 1): ExTRI2, GEREDB, NTNU Curated (5 up, 4 down); PMID 8972228, 20620219, 27586257, 24513006, 29164525, 30316871, 25601714, 22750029 and 1 more
- HSPB2 (heat shock protein family B (small) member 2): ExTRI2; PMID 8972228
- LIF (LIF interleukin 6 family cytokine): ExTRI2, GEREDB; PMID 16306048
- RELA (RELA proto-oncogene, NF-kB subunit): ExTRI2; PMID 34975151, 38173437
- VIM (vimentin): ExTRI2, GEREDB, NTNU Curated (0 up, 6 down); PMID 19628735

Targets with no sign in the literature, given a positive sign by the database's default rules (24):
- ABCB4 (ATP binding cassette subfamily B member 4): ExTRI2; PMID 17196161
- AHR (aryl hydrocarbon receptor): ExTRI2; PMID 10860871
- AXIN1 (axin 1): ExTRI2; PMID 38173437
- CALCA (calcitonin related polypeptide alpha): ExTRI2; PMID 1770257
- CD79A (CD79a molecule): ExTRI2; PMID 7657701
- CRYGC (crystallin gamma C): TRRUST, NTNU Curated; PMID 19250318
- EGFR (epidermal growth factor receptor): ExTRI2; PMID 38173437
- EGR1 (early growth response 1): ExTRI2; PMID 26187041
- FCGR3A (Fc gamma receptor IIIa): ExTRI2; PMID 38173437
- FECH (ferrochelatase): ExTRI2; PMID 8469289
- FOS (Fos proto-oncogene, AP-1 transcription factor subunit): ExTRI2; PMID 26187041
- HMBS (hydroxymethylbilane synthase): ExTRI2; PMID 8469289
- HMGB1 (high mobility group box 1): ExTRI2; PMID 25735431, 26341180
- HOXA3 (homeobox A3): ExTRI2; PMID 2879282
- HSP90B2P (heat shock protein 90 beta family member 2, pseudogene): ExTRI2; PMID 18941546
- MYOG (myogenin): ExTRI2; PMID 1314574
- NUSAP1 (nucleolar and spindle associated protein 1): ExTRI2; PMID 20807801
- PEG3 (paternally expressed 3): ExTRI2; PMID 30106994
- POLB (DNA polymerase beta): ExTRI2; PMID 3191193
- POLR2K (RNA polymerase II, I and III subunit K): ExTRI2; PMID 38173437
- PTGS2 (prostaglandin-endoperoxide synthase 2): ExTRI2; PMID 26187041
- STAT3 (signal transducer and activator of transcription 3): ExTRI2; PMID 38173437
- TTR (transthyretin): ExTRI2; PMID 2836860
- UBC (ubiquitin C): ExTRI2; PMID 26187041

Regulator: HSF4 (heat shock transcription factor 4)
